Hydrogen sulfide biosynthesis in Escherichia coli O157:H7 (strain EC4115 / EHEC)

Class: Sulfur metabolism

Sub-pathway: sulfite from sulfate
Step 1 of 3: Sulfate adenylyltransferase subunit 2, gene cysD (ECH74115_4004), UniProt B5Z3B4, EC 2.7.7.4
  sulfate + ATP + H(+) = adenosine 5'-phosphosulfate + diphosphate [RHEA:18133]
  Evidence for the pathway: by sequence model
Step 1 of 3: Sulfate adenylyltransferase subunit 1, gene cysN (ECH74115_4003), UniProt B5Z3B3, EC 2.7.7.4
  sulfate + ATP + H(+) = adenosine 5'-phosphosulfate + diphosphate [RHEA:18133]
  Function: With CysD forms the ATP sulfurylase (ATPS) that catalyzes the adenylation of sulfate producing adenosine 5'-phosphosulfate (APS) and diphosphate, the first enzymatic step in sulfur assimilation pathway. APS synthesis involves the formation of a high-energy phosphoric-sulfuric acid anhydride bond driven by GTP hydrolysis by CysN coupled to ATP hydrolysis by CysD.
  Evidence for the pathway: by sequence model
Step 2 of 3: Adenylyl-sulfate kinase, gene cysC (ECH74115_4002), UniProt B5Z3B2, EC 2.7.1.25
  adenosine 5'-phosphosulfate + ATP = 3'-phosphoadenylyl sulfate + ADP + H(+) [RHEA:24152]
  Evidence for the pathway: by sequence model
Step 3 of 3: Phosphoadenosine 5'-phosphosulfate reductase, gene cysH (ECH74115_4016), UniProt B5Z3C5, EC 1.8.4.8
  [thioredoxin]-disulfide + sulfite + adenosine 3',5'-bisphosphate + 2 H(+) = [thioredoxin]-dithiol + 3'-phosphoadenylyl sulfate [RHEA:11724]
  Location: Cytoplasm
  Evidence for the pathway: by sequence model

Sub-pathway: hydrogen sulfide from sulfite (NADPH route)
Step 1 of 1: Sulfite reductase [NADPH] hemoprotein beta-component, gene cysI (ECH74115_4017), UniProt B5Z3C6, EC 1.8.1.2
  hydrogen sulfide + 3 NADP(+) + 3 H2O = sulfite + 3 NADPH + 4 H(+) [RHEA:13801]
  Cofactors: siroheme, [4Fe-4S] cluster
  Function: Component of the sulfite reductase complex that catalyzes the 6-electron reduction of sulfite to sulfide. This is one of several activities required for the biosynthesis of L-cysteine from sulfate.
  Evidence for the pathway: by sequence model
